hsa-miR-6877-5p
Homo sapiens, miRTarBase

Content: experimentally tested microRNA to target interactions; genes are those of the organism named

Weak evidence from HITS-CLIP, PMID 19536157 (3):
CPT1A, IGF2R, ACIN1

Weak evidence from HITS-CLIP, PMID 23824327 (5):
- SELPLG (selectin P ligand)
- CEP43 (centrosomal protein 43)
- ZKSCAN3 (zinc finger with KRAB and SCAN domains 3)
- ZNF581 (zinc finger protein 581)
- PDF (peptide deformylase, mitochondrial)

Weak evidence from PAR-CLIP, PMID 20371350 (4):
RHOA TAMALIN AP5Z1 MPRIP

Weak evidence from PAR-CLIP, PMID 21572407 (3):
ARL8A, BLOC1S4, NCBP3

Weak evidence from PAR-CLIP, PMID 23446348 (4):
- BAG5 (BAG cochaperone 5)
- GABARAPL1 (GABA type A receptor associated protein like 1)
- HNRNPA0 (heterogeneous nuclear ribonucleoprotein A0)
- KHSRP (KH-type splicing regulatory protein)

Weak evidence from PAR-CLIP, PMID 23592263 (15):
- BCR (BCR activator of RhoGEF and GTPase)
- PFAS (phosphoribosylformylglycinamidine synthase)
- ZNF587 (zinc finger protein 587)
- SDK1 (sidekick cell adhesion molecule 1)
- ZBTB8B (zinc finger and BTB domain containing 8B)
- BMP3 (bone morphogenetic protein 3)
- TMEM63C (transmembrane protein 63C)
- LIMS2 (LIM zinc finger domain containing 2)
- NFIC (nuclear factor I C)
- ATP5F1A (ATP synthase F1 subunit alpha)
- GPRASP3 (G protein-coupled receptor associated sorting protein family member 3)
- DDX19A (DEAD-box helicase 19A)
- SP2 (Sp2 transcription factor)
- UBQLN4 (ubiquilin 4)
- NECAB3 (N-terminal EF-hand calcium binding protein 3)

Weak evidence from PAR-CLIP, PMID 24398324 (1):
ZNF703

Weak evidence from PAR-CLIP, PMID 26701625 (12):
CAPN15 SLC7A5 NACC1 ELL ACVRL1 DAZAP1 RAB11B CBX6 MAP2K3 SMYD5 ARHGAP39 EPHA2

Weak evidence from PAR-CLIP, PMID 27292025 (2):
- CARM1 (coactivator associated arginine methyltransferase 1)
- IGSF8 (immunoglobulin superfamily member 8)
